Organism: Homo sapiens

Subunits
Tyrosine-protein kinase Fyn (FYN, UniProt P06241), EC 2.7.10.2. Implicated in the control of cell growth. Plays a role in the regulation of intracellular calcium levels, with isoform 2 showing the greater ability to mobilize cytoplasmic calcium in comparison to isoform 1. Required in brain development and mature brain function with important roles in the regulation of axon growth, axon guidance, and neurite extension. Blocks axon outgrowth and attraction induced by NTN1 by phosphorylating its receptor DDC
Tyrosine-protein kinase Lck (LCK, UniProt P06239), EC 2.7.10.2. Tyrosine kinase that plays an essential role for the selection and maturation of developing T-cell in the thymus and in mature T-cell function. Is constitutively associated with the cytoplasmic portions of the CD4 and CD8 surface receptors and plays a key role in T-cell antigen receptor(TCR)-linked signal transduction pathways. Association of the TCR with a peptide antigen-bound MHC complex facilitates the interaction of CD4 and CD8 with MHC class II and class I molecules, respectively, and thereby recruits the associated LCK to the vicinity of the TCR/CD3 complex. LCK then phosphorylates tyrosines residues within the immunoreceptor tyrosines-based activation motifs (ITAMs) in the cytoplasmic tails of the TCRgamma chains and CD3 subunits, initiating the TCR/CD3 signaling pathway. In addition, contributes to signaling by other receptor molecules. Associates directly with the cytoplasmic tail of CD2, and upon engagement of the CD2 molecule, LCK undergoes hyperphosphorylation and activation. Also plays a role in the IL2 receptor-linked signaling pathway that controls T-cell proliferative response. Binding of IL2 to its receptor results in increased activity of LCK. Is expressed at all stages of thymocyte development and is required for the regulation of maturation events that are governed by both pre-TCR and mature alpha beta TCR
B-lymphocyte antigen CD20 (MS4A1, UniProt P11836). This protein may be involved in the regulation of B-cell activation and proliferation.

Enzyme or complex: CD20-LCK-FYN-p75/80 complex